Possible Homo sapiens genes, matched automatically to the figure's text: CRK, MAPK14, MAPK1, AIMP2, GRAP2, AHSA1, POLDIP2, MAPK11, MAPK12, MAPK13, MAPKAPK2, ZFP36, SH3BP4, TNF, CSF2, IL2

Caption: The p38 MAPK is activated by environmental stress and inflammatory cytokines. p38 MAPK activates MK2 which in turn phosphorylates the ARE-binding and mRNA-destabilizing protein tristetraprolin (TTP) at serines 52 and 178 (Mouse TTP numbering). Phosphorylation of TTP by MK2 reduces binding affinity of TTP for the TNF-α, GM-CSF, and IL-2 ARE sequence, and promotes its interaction with 14-3-3 proteins thereby altering its subcellular distribution and inhibiting its mRNA decay activity.
Paper: Signaling Pathways That Control mRNA Turnover. Roopa Thapar, et al. Cell Signal. ;25(8):1699-1710. PMC3703460, F2
Pathway figure: Signaling Pathways That Control mRNA Turnover
